Relations of Homo sapiens SNORD8 in Comparative Toxicogenomics Database, through Pathway Commons

SNORD8 is affected by DDT [PMID 25014179]; Nicotine [PMID 28065790]; flavouring agent [PMID 28065790]; formaldehyde [PMID 27905399]; glycerol [PMID 28065790]; methylmercury chloride [PMID 28001369]; p-chloromercuribenzoic acid [PMID 27188386]; pentanal [PMID 26079696]; propane-1,2-diol [PMID 28065790].